Category: Kallmann syndrome, type 3, recessive
Organism: Homo sapiens
Source: DisGeNet, disease

Members (6):
- ANOS1, CHD7, FGF8, FGFR1, PROK2, PROKR2